Curated chemical-gene interactions, Comparative Toxicogenomics Database
Organism: Danio rerio

Effects on cell and tissue processes:
- the compound results in decreased notochord morphogenesis, in Notochord (PMID 24136191)

Compound: captax (MeSH C005563)
